Possible Homo sapiens genes, matched automatically to the figure's text: CDK4, CDK6, CCND1

Caption: Mechanisms by which hypoxia impairs spermatogonial proliferation. Hypoxia exposure impairs spermatogonia proliferation via the SEPT2–PP2A/B56γ–AKT signaling pathway. Hypoxia inhibits the binding of POLR2A to the Septin2 (Sept2) promoter, thereby suppressing Sept2 transcriptional activity. This downregulation of SEPT2 reduces its competition with the deubiquitinase responsible for PP2A/B56y degradation, leading to enhanced PP2A/B56y stability. As a result, PP2A-mediated AKT dephosphorylation triggers G1–S phase cell cycle arrest, ultimately impairing the proliferative capacity of spermatogonia
Paper: Hypoxia exposure impairs male fertility via inhibiting Septin2-mediated spermatogonial proliferation. Zhibin Li, et al. Hum Reprod Open. 2025;2025(3). PMC12145212, F9
Pathway figure: Mechanisms by which hypoxia impairs spermatogonial proliferation
